Left side:
- urate [7,9-dihydro-1H-purine-2,6,8(3H)-trione] (outside): CHEBI:17775; formula C5H4N4O3, charge 0; SMILES O=c1[nH]c(=O)c2[nH]c(=O)[nH]c2[nH]1
- glutathione [glutathionate(1−)] (inside): CHEBI:57925; formula C10H16N3O6S, charge -1; SMILES [NH3+][C@@H](CCC(=O)N[C@@H](CS)C(=O)NCC(=O)[O-])C(=O)[O-]
Right side:
- urate [7,9-dihydro-1H-purine-2,6,8(3H)-trione] (inside): CHEBI:17775; formula C5H4N4O3, charge 0; SMILES O=c1[nH]c(=O)c2[nH]c(=O)[nH]c2[nH]1
- glutathione [glutathionate(1−)] (outside): CHEBI:57925; formula C10H16N3O6S, charge -1; SMILES [NH3+][C@@H](CCC(=O)N[C@@H](CS)C(=O)NCC(=O)[O-])C(=O)[O-]
Reaction SMILES (left to right): O=C1NC(=O)C2=C(N1)NC(=O)N2.[NH3+][C@@H](CCC(=O)N[C@@H](CS)C(=O)NCC(=O)[O-])C(=O)[O-]>>O=C1NC(=O)C2=C(N1)NC(=O)N2.[NH3+][C@@H](CCC(=O)N[C@@H](CS)C(=O)NCC(=O)[O-])C(=O)[O-]
Status: approved, transport across a membrane, chemically balanced.

Enzymes curated in Swiss-Prot (1 proteins, 1 organisms):
- Homo sapiens (Human): SLC22A13, Solute carrier family 22 member 13 (Q9Y226; physiological direction left-to-right; experimental; PMID:18411268, PMID:31780526, PMID:35462902)

Literature: PMID:18411268

These participants make up RHEA:72011: urate(out) + glutathione(in) = urate(in) + glutathione(out)
